MNXR195798: R04987

Reaction: 3-(all-trans-octaprenyl)benzene-1,2-diol + NADP(+) + H2O = 2-all-trans-octaprenylphenol + H(+) + O2 + NADPH
Mass and charge balanced.
EC numbers: 1.14.13.-; 1.14.13.240 (2-polyprenylphenol 6-hydroxylase)

The same reaction in each source database:
- MetaCyc 2-OCTAPRENYLPHENOL-HYDROX-RXN: 2-octaprenylphenol + dioxygen + NADPH + H+ => 3-(all-trans-octaprenyl)benzene-1,2-diol + H2O + NADP+
- Rhea 27790: 2-all-trans-octaprenylphenol + NADPH + O2 + H(+) = 3-(all-trans-octaprenyl)benzene-1,2-diol + NADP(+) + H2O
- ModelSEED rxn03394 (R04987): NADPH + O2 + H+ + 2-Octaprenylphenol = H2O + NADP + 2-Octaprenyl-6-hydroxyphenol
